Organism: Variovorax paradoxus (strain S110)

Sub-pathway: phosphatidylethanolamine from CDP-diacylglycerol
Step 2 of 2: Phosphatidylserine decarboxylase proenzyme, gene psd (Vapar_1716), UniProt C5CU16, EC 4.1.1.65
  a 1,2-diacyl-sn-glycero-3-phospho-L-serine + H(+) = a 1,2-diacyl-sn-glycero-3-phosphoethanolamine + CO2 [RHEA:20828]
  Cofactors: pyruvate
  Location: Cell membrane; Peripheral membrane protein
  Function: Catalyzes the formation of phosphatidylethanolamine (PtdEtn) from phosphatidylserine (PtdSer).
  Evidence for the pathway: by sequence model

Pathway: phosphatidylethanolamine biosynthesis (phospholipid metabolism) in Variovorax paradoxus (strain S110).
